Data on one enzyme class from the literature (BRENDA)

Kolattukudy, P.E. Reduction of fatty acids to alcohols by cell-free preparations of Euglena gracilis (1970), Biochemistry, 9, 1095-1102.
Organisms: Euglena gracilis, Euglena gracilis Z
Substrates and products: hexadecanal + NADH -> hexadecanol + NAD+ [Euglena gracilis, Euglena gracilis Z]; the liver enzyme acts on long-chain alcohols from C8 to C16, the Euglena enzyme also oxidizes the aldehydes to fatty acids [Euglena gracilis, Euglena gracilis Z]
Cofactors: NADH [Euglena gracilis]; NADPH (utilized to a lesser extent than NADH) [Euglena gracilis]

Stoffel, W.; LeKim, D.; Heyn, G. Metabolism of sphingosine bases. XIV. Sphinganine (dihydrosphingosine), an effective donor of the alk-1-enyl chain of plasmalogens (1970), Hoppe-Seyler's Z. Physiol. Chem., 351, 875-883.
Organisms: Rattus norvegicus
Substrates and products: the liver enzyme acts on long-chain alcohols from C8 to C16, the Euglena enzyme also oxidizes the aldehydes to fatty acids
Source tissue: liver

Finnerty, W.R. Primary alcohol dehydrogenases from Acinetobacter (1990), Methods Enzymol., 188, 14-18.
Organisms: Acinetobacter sp., Acinetobacter sp. HO1-N
Natural substrates and products: hexadecanal + NADH -> hexadecanol + NAD+ (inducible 72fold by growth on hexadecanol, also inducible by ethanol, palmitate or hexadecane) [Acinetobacter sp., Acinetobacter sp. HO1-N]
Substrates and products: enzyme is not visible as enzymatically active protein in zymograms [Acinetobacter sp., Acinetobacter sp. HO1-N]
Cofactors: NAD+ (preference for) [Acinetobacter sp.]
Inhibitors (-): rifampicin (inhibits enzyme induction in hexadecanol-grown cells, not in cells grown on ethanol, palmitate or hexadecane) [Acinetobacter sp.]
KM: 0.003 mM for hexadecanol (growth on ethanol, NAD+) [Acinetobacter sp.]; 0.0073 mM for hexadecanol (growth on palmitic acid, NAD+) [Acinetobacter sp.]
Stability: highly unstable, more than 50% loss of activity within 24 h [Acinetobacter sp.]
Storage: -20°C, Tris-HCl 10 mM, pH 7.8, precipitation at 50% ammonium sulfate saturation, dissolved in 15fold reduced volume [Acinetobacter sp.]
Purification: partial [Acinetobacter sp.]

Singer, M.E.; Finnerty, W.R. Alcohol dehydrogenase in Acinobacter sp. strain HO1-N: role in hexadecane and hexadecanol metabolism (1985), J. Bacteriol., 164, 1017-1024.
Organisms: Acinetobacter sp., Acinetobacter sp. HO1-N
Natural substrates and products: hexadecanal + NADH -> hexadecanol + NAD+ (inducible 72fold by growth on hexadecanol, also inducible by ethanol, palmitate or hexadecane) [Acinetobacter sp., Acinetobacter sp. HO1-N]
Substrates and products: hexadecanal + NADH -> hexadecanol + NAD+ [Acinetobacter sp., Acinetobacter sp. HO1-N]; hexadecanol + NAD+ -> hexadecanal + NADH (enzyme is important for alkane dissimilation) [Acinetobacter sp., Acinetobacter sp. HO1-N]
Cofactors: NAD+ (preference for) [Acinetobacter sp.]; NADP+ (low activity) [Acinetobacter sp.]
KM: 0.0016 mM for hexadecanol (in crude extract of hexadecane-induced cells) [Acinetobacter sp.]; 0.0028 mM for hexadecanol (in crude extract of hexadecanol-induced cells) [Acinetobacter sp.]
Specific activity: 0.0008 µmol/min/mg (growth substrate of cells ethanol, assay substrate n-hexadecanol) [Acinetobacter sp.]; 0.0011 µmol/min/mg (growth substrate of cells palmitic acid, assay substrate n-hexadecanol) [Acinetobacter sp.]; 0.0046 µmol/min/mg (growth substrate of cells hexadecanol, assay substrate n-hexadecanol) [Acinetobacter sp.]; 0.0059 µmol/min/mg (growth substrate of cells hexadecane, assay substrate n-hexadecanol) [Acinetobacter sp.]

Duron-Castellanos, A.; Zazueta-Novoa, V.; Silva-Jimenez, H.; Alvarado-Caudillo, Y.; Pena Cabrera, E.; Zazueta-Sandoval, R. Detection of NAD+dependent alcohol dehydrogenase activities in YR-1 strain of Mucor circinelloides, a potential bioremediator of petroleum contaminated soils (2005), Appl. Biochem. Biotechnol., 121-124, 279-288.
Organisms: Mucor circinelloides, Mucor circinelloides YR-1
Substrates and products: hexadecanol + NAD+ -> hexadecanal + NADH + H+ (there might be a specific enzyme that can recognize hexadecanol or other complex alcohols as substrate) [Mucor circinelloides, Mucor circinelloides YR-1]
Cofactors: NAD+ [Mucor circinelloides]
Localisation: cytoplasm [Mucor circinelloides]
Source tissue: mycelium [Mucor circinelloides]
pH optimum: 7 (aerobically grown mycelial cells) [Mucor circinelloides]

Enzyme: EC 1.1.1.164: hexadecanol dehydrogenase.
Synonyms: dehydrogenase, hexadecanol
KEGG pathways: Fatty acid degradation
Kolattukudy 1970, Protein: Z [Euglena gracilis, Euglena gracilis Z]